Ovarian cancer pathway enriched by target genes of the identified miRNA biomarkers in IPA
Network vulnerability-based and knowledge-guided identification of microRNA biomarkers indicating platinum resistance in high-grade serous ovarian cancer. Xin Qi, et al. Clin Transl Med. 2019;8:28. PMC6820656, F5

The ovarian cancer pathway enriched by target genes of the identified miRNA biomarkers in IPA. Objects with purple circles or triangles are acting locus by mapped genes

Candidate Homo sapiens genes, from OCR of the figure and alias matching: EGF, FSHR, EGFR, DVL1, SRC, ARRB1, PTEN, MTR, CDK4, MMP9, MMP2, MT-CO2, RB1, FGF9
